Organism: Homo sapiens
Source: miRTarBase
Content: experimentally tested microRNA to target interactions; genes are those of the organism named

Repressed targets with strong evidence (17):
- SMAD4 (SMAD family member 4): Luciferase reporter assay, qRT-PCR, Western blot (site CUGUGAAUGAGGAAUAGGAGUGA, CUGUGUUGCCCAGGCAGGAGUGC); Luciferase reporter assay, qRT-PCR, Western blot (site CUGUGAAUGAGGAAUAGGAGUGA, CUGUGAAUGAGGAAUAAACACAA); PMID 21112326, 26747772
- SOX3 (SRY-box transcription factor 3): Luciferase reporter assay, qRT-PCR, Western blotting (site UGCAGUUAGCCAAGGAGUGAA); PMID 32210581
- DLC1 (DLC1 Rho GTPase activating protein): Luciferase reporter assay, qRT-PCR, Western blot; PMID 27366946
- BBC3 (BCL2 binding component 3): qRT-PCR, Luciferase reporter assay, Western blot, Northern blot (site AAGAGGGAGGAGTCTGGGAGTGG); Microarray, qRT-PCR, Western blot; qRT-PCR, Luciferase reporter assay, Western blot, Northern blot, Other, microarray; PMID 20388800, 27120784, 21859927
- API5 (apoptosis inhibitor 5): Luciferase reporter assay, Western blotting, Microarray, Immunohistochemistry (IHC), qRT-PCR, in vivo gain/loss-of-function experiments; PMID 24067364
- CKB (creatine kinase B): Luciferase reporter assay, Western blotting, qRT-PCR; PMID 31792031
- CCN2 (cellular communication network factor 2): Luciferase reporter assay; PMID 27923814
- CDC25A (cell division cycle 25A): Luciferase reporter assay, Western blotting, Microarray, Immunofluorescence, qRT-PCR (site GGAGTGG); PMID 23429262
- CDK4 (cyclin dependent kinase 4): Immunoblot, Immunofluorescence, Immunoprecipitaion, Luciferase reporter assay, qRT-PCR (site TCCGGAGTGAGCAATGGAGTGGCTGCC); PMID 23429262
- GDF3 (growth differentiation factor 3): Luciferase reporter assay, Western blotting, Microarray, Immunohistochemistry (IHC), qRT-PCR; PMID 22223106
- EI24 (EI24 autophagy associated transmembrane protein): Luciferase reporter assay, qRT-PCR, Western blot; PMID 26801660
- SRF (serum response factor): Luciferase reporter assay; PMID 26801758
- RASGRF1 (Ras protein specific guanine nucleotide releasing factor 1): Immunoblot, Immunofluorescence, Immunoprecipitaion, Luciferase reporter assay, qRT-PCR (site ccctgggcattaggagaagggagtgggtgct, TTTTAGAGAC------A-GGGAGTGATGAAT); PMID 23429262
- PARD3 (par-3 family cell polarity regulator): qRT-PCR, Western blot (site AACGTGGGAGACAGGAGTGGCTCCTGCCGGGGGAAG); PMID 22101077
- APLNR (apelin receptor): Luciferase reporter assay, qRT-PCR, Western blotting (site TGGAGGUGGGAGGAGGGAGUGACG); PMID 33436040
- IGF1 (insulin like growth factor 1): Flow, Immunoblot, Luciferase reporter assay, qRT-PCR, Western blot; Luciferase reporter assay, Western blotting, qRT-PCR (site UUCUGCCCUCCUCUCCUCACU); PMID 23403580, 34637043
- AANAT (aralkylamine N-acetyltransferase): Luciferase reporter assay, Northern blotting, qRT-PCR; PMID 22908386

Weak evidence from CLASH, PMID 23622248 (1):
NUDC

Weak evidence from HITS-CLIP, PMID 19536157 (31):
ATP2B1 BEST3 C1RL C8A CAMK2G CHD4 DPYSL5 EED F2RL1 FAM229B FTCD GPAT4 GPR137C HRNR KCTD16 MAK16 NOAZFP NT5DC1 OSBPL10 PLEKHH2 PRKAB1 RANGAP1 RHOA SACK1F SREBF1
SURF4 SUSD5 TBC1D21 TUBGCP3 ZFP64 ZHX3

Weak evidence from HITS-CLIP, PMID 22927820 (1):
- GTPBP1 (GTP binding protein 1)

Weak evidence from HITS-CLIP, PMID 23313552 (3):
SMC2, RPS24, RAN

Weak evidence from HITS-CLIP, PMID 23706177 (2):
PRRG4, XIAP

Weak evidence from HITS-CLIP, PMID 23824327 (74):
- A4GALT (alpha 1,4-galactosyltransferase (P1PK blood group))
- ACAD8 (acyl-CoA dehydrogenase family member 8)
- ADCY6 (adenylate cyclase 6)
- AGMO (alkylglycerol monooxygenase)
- ALDOA (aldolase, fructose-bisphosphate A)
- AMDHD2 (amidohydrolase domain containing 2)
- ANGPTL7 (angiopoietin like 7)
- BARHL2 (BarH like homeobox 2)
- BHLHE40 (basic helix-loop-helix family member e40)
- C2CD2 (C2 calcium dependent domain containing 2)
- CAPRIN1 (cell cycle associated protein 1)
- CCDC174 (coiled-coil domain containing 174)
- CFHR5 (complement factor H related 5)
- CLIC5 (CLIC family member 5)
- CRB2 (crumbs cell polarity complex component 2)
- CTSV (cathepsin V)
- CWF19L1 (CWF19 like cell cycle control factor 1)
- DEPP1 (DEPP autophagy regulator 1)
- DEPTOR (DEP domain containing MTOR interacting protein)
- DNPEP (aspartyl aminopeptidase)
- DPY19L3 (dpy-19 like C-mannosyltransferase 3)
- ERCC6L (ERCC excision repair 6 like DNA helicase)
- EXOC7 (exocyst complex component 7)
- FGF9 (fibroblast growth factor 9)
- FGFBP3 (fibroblast growth factor binding protein 3)
- FRMD8 (FERM domain containing 8)
- FRMPD4 (FERM and PDZ domain containing 4)
- GDPGP1 (GDP-D-glucose phosphorylase 1)
- GOT1 (glutamic-oxaloacetic transaminase 1)
- GRIN2B (glutamate ionotropic receptor NMDA type subunit 2B)
- ICOSLG (inducible T cell costimulator ligand)
- ILRUN (inflammation and lipid regulator with UBA-like and NBR1-like domains)
- KIAA0408 (KIAA0408)
- KLB (klotho beta)
- LMAN1 (lectin, mannose binding 1)
- MAPKAPK2 (MAPK activated protein kinase 2)
- MMUT (methylmalonyl-CoA mutase)
- MRM3 (mitochondrial rRNA methyltransferase 3)
- MTCL3 (MTCL family member 3)
- NFKBID (NFKB inhibitor delta)
- NPR1 (natriuretic peptide receptor 1)
- PAFAH1B1 (platelet activating factor acetylhydrolase 1b regulatory subunit 1)
- PALLD (palladin, cytoskeletal associated protein)
- PARVA (parvin alpha)
- PGM3 (phosphoglucomutase 3)
- PHF21B (PHD finger protein 21B)
- PI4K2A (phosphatidylinositol 4-kinase type 2 alpha)
- PIK3C2B (phosphatidylinositol-4-phosphate 3-kinase catalytic subunit type 2 beta)
- PLCG1 (phospholipase C gamma 1)
- PRR15 (proline rich 15)
- PSMG1 (proteasome assembly chaperone 1)
- PURA (purine rich element binding protein A)
- QTMAN (queuosine-tRNA mannosyltransferase)
- RAB5B (RAB5B, member RAS oncogene family)
- RAPGEF1 (Rap guanine nucleotide exchange factor 1)
- RASA4 (RAS p21 protein activator 4)
- RBM22 (RNA binding motif protein 22)
- RCAN1 (regulator of calcineurin 1)
- RORA (RAR related orphan receptor A)
- SEC63 (SEC63 protein translocation regulator)
- SLC25A32 (solute carrier family 25 member 32)
- SORD (sorbitol dehydrogenase)
- SPTA1 (spectrin alpha, erythrocytic 1)
- TAB1 (TGF-beta activated kinase 1 (MAP3K7) binding protein 1)
- TACR2 (tachykinin receptor 2)
- TBL2 (transducin beta like 2)
- TMEM239 (transmembrane protein 239)
- TNFRSF10A (TNF receptor superfamily member 10a)
- TSPAN1 (tetraspanin 1)
- UNC5B (unc-5 netrin receptor B)
- VPS37A (VPS37A subunit of ESCRT-I)
- ZNF274 (zinc finger protein 274)
- ZNF518B (zinc finger protein 518B)
- ZNF566 (zinc finger protein 566)

Weak evidence from HITS-CLIP, PMID 24906430 (1):
- RREB1 (ras responsive element binding protein 1)

Weak evidence from HITS-CLIP, PMID 27418678 (4):
- FPR1 (formyl peptide receptor 1)
- MRPS10 (mitochondrial ribosomal protein S10)
- SHISA9 (shisa family member 9)
- ZNF426 (zinc finger protein 426)

Weak evidence from Next Generation Sequencing (NGS), qRT-PCR, Microarray, PMID 26403328 (1):
- BRCA1 (BRCA1 DNA repair associated)

Weak evidence from PAR-CLIP, PMID 20371350 (5):
- KSR2 (kinase suppressor of ras 2)
- RUNDC3B (RUN domain containing 3B)
- MSL2 (MSL complex subunit 2)
- INTS15 (integrator complex subunit 15)
- CCNG1 (cyclin G1)

Weak evidence from PAR-CLIP, PMID 21572407 (10):
ZBTB4 TSPAN3 FRS2 PGAM4 RAB5C BASP1 CNOT6L HS3ST1 MAZ RAB3B

Weak evidence from PAR-CLIP, PMID 22012620 (9):
- CRIM1 (cysteine rich transmembrane BMP regulator 1)
- DBN1 (drebrin 1)
- HPR (haptoglobin-related protein)
- IKBKE-AS1 (IKBKE antisense RNA 1)
- PHF12 (PHD finger protein 12)
- PKP1 (plakophilin 1)
- SLC37A3 (solute carrier family 37 member 3)
- SMC1A (structural maintenance of chromosomes 1A)
- SOD2 (superoxide dismutase 2)

Weak evidence from PAR-CLIP, PMID 22100165 (1):
UPF1

Weak evidence from PAR-CLIP, PMID 23446348 (5):
MFN2 PDE12 PER1 TMEM151B ZFP69B

Weak evidence from PAR-CLIP, PMID 23592263 (5):
PTP4A2, RAC1, IL10RA, BTBD3, DHX33

Weak evidence from PAR-CLIP, PMID 23708386 (1):
CHST12

Weak evidence from PAR-CLIP, PMID 24398324 (2):
- MDM2 (MDM2 proto-oncogene)
- TJAP1 (tight junction associated protein 1)

Weak evidence from PAR-CLIP, PMID 26701625 (5):
- TPI1 (triosephosphate isomerase 1)
- DCUN1D5 (defective in cullin neddylation 1 domain containing 5)
- RGP1 (RGP1 partner of RAB6A GEF complex)
- USP22 (ubiquitin specific peptidase 22)
- GM2A (ganglioside GM2 activator)

Weak evidence from PAR-CLIP, PMID 27292025 (5):
- NOL9 (nucleolar protein 9)
- PPP1R11 (protein phosphatase 1 regulatory inhibitor subunit 11)
- RRP7A (ribosomal RNA processing 7 homolog A)
- S1PR1 (sphingosine-1-phosphate receptor 1)
- TCAIM (T cell activation inhibitor, mitochondrial)

microRNA: hsa-miR-483-3p
